Organism: Homo sapiens
Source: CollecTRI2
Regulator class: candidate transcription cofactor
Content: signed links from curated resources and from text mining of abstracts (ExTRI2); counts in brackets are statements of an increase or a decrease

Activated targets (6):
- SIX3 (SIX homeobox 3): ExTRI2; PMID 36636025
- CDK1 (cyclin dependent kinase 1): ExTRI2; PMID 35116408
- CDKN2A (cyclin dependent kinase inhibitor 2A): ExTRI2 (2 up, 1 down); PMID 26517514, 32990229, 33062682, 31418348
- CDKN1A (cyclin dependent kinase inhibitor 1A): ExTRI2 (3 up, 1 down); PMID 35116408, 26517514, 32990229, 31418348
- PLCL1 (phospholipase C like 1 (inactive)): ExTRI2; PMID 34789839
- CASP3 (caspase 3): ExTRI2; PMID 35116408

Repressed targets (18):
- WNT5A (Wnt family member 5A): ExTRI2; PMID 36636025
- STAT3 (signal transducer and activator of transcription 3): ExTRI2; PMID 26943038
- MDM2 (MDM2 proto-oncogene): ExTRI2; PMID 26943038
- CDH2 (cadherin 2): ExTRI2; PMID 22569290
- ZEB1 (zinc finger E-box binding homeobox 1): ExTRI2; PMID 22569290
- CCNB1 (cyclin B1): ExTRI2; PMID 35116408
- WEE1 (WEE1 G2 checkpoint kinase): ExTRI2 (0 up, 3 down); PMID 25247294
- MYC (MYC proto-oncogene, bHLH transcription factor): ExTRI2; PMID 26943038
- POU5F1 (POU class 5 homeobox 1): ExTRI2; PMID 26943038
- FN1 (fibronectin 1): ExTRI2; PMID 26943038
- CCND1 (cyclin D1): ExTRI2; PMID 26943038
- VIM (vimentin): ExTRI2; PMID 22569290
- KDM4C (lysine demethylase 4C): ExTRI2; PMID 26943038
- TP53 (tumor protein p53): ExTRI2 (1 up, 1 down); PMID 31897220, 32990229, 33062682, 31418348, 23168260
- SNAI1 (snail family transcriptional repressor 1): ExTRI2; PMID 26943038
- YAP1 (Yes1 associated transcriptional regulator): ExTRI2; PMID 26943038
- BMI1 (BMI1 proto-oncogene, polycomb ring finger): ExTRI2; PMID 26943038
- EZH2 (enhancer of zeste 2 polycomb repressive complex 2 subunit): ExTRI2 (0 up, 2 down); PMID 26943038, 31897220, 26517514

Regulator: CHD5 (chromodomain helicase DNA binding protein 5)
